Signaling by AMER1 mutants

Organism: Homo sapiens
Source: Reactome R-HSA-4839748

AMER1/WTX is a component of the destruction complex that interacts directly with beta-catenin through its C-terminal half. Depletion of AMER1 through siRNA stabilizes cellular beta-catenin levels and increases transcriptional activity in a reporter assay consistent with a role for AMER1 in the degradation of beta-catenin (Major et al, 2007). Deletions of the entire AMER1 gene have been reported in Wilms tumor, as have nonsense and missense mutations that truncate the protein before the beta-catenin interaction domain. These mutations are predicted to stabilize beta-catenin and increase WNT signaling (reviewed in Saito-Diaz et al, 2013; Huff, 2011).
PMID: 21248786, 23256519, 17510365

Parent pathway: Signaling by WNT in cancer
Sub-pathways:
- Deletions in the AMER1 gene destabilize the destruction complex
- Truncations of AMER1 destabilize the destruction complex

Participating genes (sub-pathways included) (14): AMER1, APC, AXIN1, CSNK1A1, GSK3B, PPP2CA, PPP2CB, PPP2R1A, PPP2R1B, PPP2R5A, PPP2R5B, PPP2R5C, PPP2R5D, PPP2R5E